A KEGG ortholog group

## Functional classification
- KEGG Orthology (KO) > Brite Hierarchies > Protein families: signaling and cellular processes > Domain-containing proteins not elsewhere classified
- Domain-containing proteins not elsewhere classified > Other domain-containing proteins > Tetratricopeptide repeat-containing proteins

Name of this ortholog: interferon-induced protein with tetratricopeptide repeats 3
KEGG ortholog K24849
Symbol: IFIT3

## Genes in model organisms
- Homo sapiens (human): IFIT3
- Mus musculus (house mouse): Ifit3, Ifit3b
- Rattus norvegicus (rat): Ifit3

## References
- Zhu H et al. Use of differential display analysis to assess the effect of human cytomegalovirus infection on the accumulation of cellular RNAs: induction of interferon-responsive RNAs. Proc Natl Acad Sci U S A 94:13985-90 (1997) PMID:9391139
